Accumulation of misfolded proteins leads to Activation, caspases
Key event relationship 3046, AOP-Wiki
Upstream event: Accumulation of misfolded proteins
Downstream event: Activation, caspases

Part of:
- Calcium overload in dopaminergic neurons of the substantia nigra leading to parkinsonian motor deficits (AOP 464)